MNXR185050: reaction in the MetaNetX namespace

Reaction: 19-4-hydroxyphenyl-nonadecanoyl-PpsAE (MNXM1091389) + 3 malonyl-CoA (MNXM1106093) + 5 NADPH (MNXM738702) = 5 CO2 (MNXM13) + O-(S-C37-(phenol)carboxyphthiodiolenoneylpantetheine-4'-phosphoryl)-L-serine residue (MNXM164649) + 5 NADP(+) (MNXM5) + 5 CoA (MNXM727276) + 2 H2O (WATER)
Not balanced or not checked.
EC numbers: 2.3.1.cs

The same reaction in each source database:
- ModelSEED rxn43263: 5 NADPH + 10 H+ + 3 Malonyl-CoA + 19-4-hydroxyphenyl-nonadecanoyl-PpsAE = 2 H2O + 5 NADP + 5 CoA + 5 CO2 + C37-phenolcarboxyphthiodiolenone-PpsAE
